MNXR181147: alcohol dehydrogenase [NAD(P)+]

Reaction: NADH + (2E)-geranial + H(+) = (1R,2R,4S)-isodihydrocarveol + NAD(+)
Mass and charge balanced.
Compounds:
- NADH (MNXM10; chebi:57945), C21H27N7O14P2, charge -2, SMILES NC(=O)C1=CN([C@@H]2O[C@H](COP(=O)([O-])OP(=O)([O-])OC[C@H]3O[C@@H](N4C=NC5=C4N=CN=C5N)[C@H](O)[C@@H]3O)[C@@H](O)[C@H]2O)C=CC1
- (2E)-geranial (MNXM1368412; chebi:16980), C10H16O, charge 0, SMILES CC(C)=CCC/C(C)=C/C=O
- H(+) (MNXM1; mnx:PROTON), H, charge 1, SMILES [H+]
- (1R,2R,4S)-isodihydrocarveol (MNXM4903; chebi:150), C10H18O, charge 0, SMILES C=C(C)[C@H]1CC[C@@H](C)[C@H](O)C1
- NAD(+) (MNXM8; chebi:57540), C21H26N7O14P2, charge -1, SMILES NC(=O)C1=CC=C[N+]([C@@H]2O[C@H](COP(=O)([O-])OP(=O)([O-])OC[C@H]3O[C@@H](N4C=NC5=C4N=CN=C5N)[C@H](O)[C@@H]3O)[C@@H](O)[C@H]2O)=C1
EC numbers: 1.1.1.71 (alcohol dehydrogenase [NAD(P)(+)])

The same reaction in each source database:
- ModelSEED rxn35811 (alcohol dehydrogenase [NAD(P)+]; ALCOHOL-DEHYDROGENASE-NADP+-RXN.c.metaexp.CPD-10032_GERANIAL_NAD_NADH; alcohol dehydrogenase [NAD(P)]; alcohol:NAD(P)+ oxidoreductase; aldehyde reductase (NADPH/NADH); retinal reductase): NAD + (1R,2R,4S)-Iso-dihydrocarveol = NADH + H+ + Geranial
